Compound: 4-Pregnene-16alpha,21-diol-3,20-dione
KEGG compound C15365
Also called: 16alpha,21-Dihydroxypregn-4-ene-3,20-dione

[Properties]
- Formula: C21H30O4
- Exact mass: 346.2144
- Mol weight: 346.4605

[Cross-references]
- PubChem: 17396362
- ChEBI: 79867
- NIKKAJI: J337.179D
